Organisms with evidence: Enterococcus avium
Source: MetaCyc
The source copy stores no step order; order and directions below are inferred from shared metabolites.

Reactions in order:
1. an [HPr protein]-Nπ-phospho-L-histidine + D-arabinitol [out] => D-arabitol 1-phosphate + an [HPr]-L-histidine (EC 2.7.1.-)
   enzyme: D-arabinitol PTS permease, gene not recorded
2. D-arabitol 1-phosphate + NAD+ <=> D-xylulose 5-phosphate + NADH + H+ (EC 1.1.1.301)
   enzyme: D-arabitol 1-phosphate dehydrogenase [Enterococcus avium], encoded by APDH (Q8KQL2); cofactors: Mn2+

Genes (1): APDH

Pathway name: D-arabinitol degradation II

Identifier: PWY-8392
Synonyms: D-arabitol utilization II; D-arabitol degradation II
Pathway class: D-arabinitol Degradation
Expected taxonomic range: Bacillota
